CENPK
Organism: Homo sapiens
Identifier: Q9BS16
Protein name: Centromere protein K

Regulation collected from pathway and interaction resources:
MYC (Myc proto-oncogene protein) activates CENPK [SPIKE; PMID 17093053]
FOXP3 (Forkhead box protein P3) regulates transcription of CENPK [HTRIdb; PMID 20554955]
Binding partners, no direction known: CENPH [HINT, HuRI, IntAct; PMID 33961781, 35420891, 35525244, 36085283, 25416956, 32296183]; CENPI [HINT, IntAct; PMID 33961781, 35420891, 35525244, 36085283, 24981860]

Intercellular roles and location: intracellular